Candidate Homo sapiens genes, from OCR of the figure and alias matching: HK2, LDHA, USP14, RHOA, TSG101

Caption: Graphic showing the mechanism of the human-specific UCA1-mediated adaptive response in preeclampsia. Because of failed remodeling, placental stress, and hypoxia, trophoblasts express HIF1α at high levels, which binds to the UCA1 promoter to upregulate its expression. In trophoblasts, UCA1 promotes the hypoxia adaptation by increasing VEGF secretion and the expression levels of PKM and HK2, both of which are key enzymes involved in glycolysis. Cytoplasmic UCA1 is packed into exosomes and transferred to vascular endothelial cells. In endothelial cells, UCA1 functions as a scaffold to recruit USP14 and PFN1, and prolong the half-life of the PFN1 protein, subsequently activating the RhoA/ROCK pathway to produce excess ROS and induce endothelial injury. In mothers, HIF1α-UCA1-induced adaptive responses may induce the clinical symptoms of preeclampsia.
Paper: Trophoblast Exosomal UCA1 Induces Endothelial Injury through the PFN1-RhoA/ROCK Pathway in Preeclampsia: A Human-Specific Adaptive Pathogenic Mechanism. Suwen Wu, et al. Oxid Med Cell Longev. 2022;2022:2198923. PMC9499815, F8
Pathway figure: Trophoblast Exosomal UCA1 Induces Endothelial Injury through the PFN1-RhoA/ROCK Pathway in Preeclampsia: A Human-Specific Adaptive Pathogenic Mechanism
